(Araf)64(Galf)30-Rha-GlcNAc-P-P-C50 (cpd23214) in ModelSEED biochemistry

formula C409H666NO298P2, charge -3, mass 10427.535; SMILES C/C=C(/C)CC/C=C(/C)CC/C=C(/C)CC/C=C(/C)CC/C=C(/C)CC/C=C(/C)CC/C=C(/C)CC/C=C(/C)CC/C=C(\C)CC/C=C(\C)COP(=O)([O-])OP(=O)([O-])O[C@@H]1O[C@H](CO)[C@@H](O[C@@H]2O[C@@H](C)[C@H](O[C@@H]3OC([C@@H](CO)O[C@@H]4OC([C@H](O)CO[C@@H]5OC([C@@H](CO)O[C@@H]6OC([C@@H](CO[C@@H]7OC([C@@H](CO)O[C@@H]8OC([C@@H](CO[C@@H]9OC([C@@H](CO)O[C@@H]%10OC([C@@H](CO[C@@H]%11OC([C@@H](CO)O[C@@H]%12OC([C@H](O)CO[C@@H]%13OC([C@@H](CO)OC%14=C([O-])[C@@H](O)C([C@H](O)CO[C@@H]%15OC([C@@H](CO)O[C@@H]%16OC([C@H](O)CO[C@@H]%17OC([C@@H](CO)O[C@@H]%18OC([C@H](O)CO[C@@H]%19OC([C@@H](CO)O[C@@H]%20OC([C@H](O)CO[C@@H]%21OC([C@@H](CO)O[C@@H]%22OC([C@H](O)CO[C@@H]%23OC([C@@H](CO)O[C@@H]%24OC([C@H](O)CO[C@@H]%25OC([C@@H](CO)O[C@@H]%26OC([C@H](O)CO[C@@H]%27OC([C@@H](CO)O[C@@H]%28OC([C@H](O)CO[C@@H]%29OC([C@@H](CO)O[C@@H]%30OC([C@H](O)CO[C@@H]%31OC([C@@H](CO)O[C@@H]%32OC([C@H](O)CO)[C@H](O)[C@H]%32O)[C@H](O)[C@H]%31O)[C@H](O)[C@H]%30O)[C@H](O)[C@H]%29O)[C@H](O)[C@H]%28O)[C@H](O)[C@H]%27O)[C@H](O)[C@H]%26O)[C@H](O)[C@H]%25O)[C@H](O)[C@H]%24O)[C@H](O)[C@H]%23O)[C@H](O)[C@H]%22O)[C@H](O)[C@H]%21O)[C@H](O)[C@H]%20O)[C@H](O)[C@H]%19O)[C@H](O)[C@H]%18O)[C@H](O)[C@H]%17O)[C@H](O)[C@H]%16O)[C@H](O)[C@H]%15O)O%14)[C@H](O)[C@H]%13O)[C@H](O)[C@H]%12O)[C@H](O)[C@H]%11O)OC%11O[C@H](COC%12O[C@H](COC%13O[C@H](COC%14O[C@H](COC%15O[C@H](COC%16O[C@H](COC%17O[C@H](COC%18O[C@H](COC%19O[C@H](COC%20O[C@H](CO)[C@@H](O)[C@@H]%20O)[C@@H](O)[C@@H]%19O)[C@@H](O)[C@@H]%18O)[C@@H](O)[C@@H]%17O)[C@@H](O)[C@@H]%16O)[C@@H](O[C@H]%16O[C@H](CO)[C@@H](O)[C@@H]%16O)[C@@H]%15O)[C@@H](O)[C@@H]%14O)[C@@H](O)[C@@H]%13O)[C@@H](O)[C@@H]%12O)[C@@H](O)[C@@H]%11O)[C@H](O)[C@H]%10O)[C@H](O)[C@H]9O)OC9O[C@H](COC%10O[C@H](COC%11O[C@H](COC%12O[C@H](COC%13O[C@H](COC%14O[C@H](COC%15O[C@H](COC%16O[C@H](COC%17O[C@H](COC%18O[C@H](CO)[C@@H](O)[C@@H]%18O)[C@@H](O)[C@@H]%17O)[C@@H](O)[C@@H]%16O)[C@@H](O)[C@@H]%15O)[C@@H](O)[C@@H]%14O)[C@@H](OC%14O[C@H](CO)[C@@H](O)[C@@H]%14O)[C@@H]%13O)[C@@H](O)[C@@H]%12O)[C@@H](O)[C@@H]%11O)[C@@H](O)[C@@H]%10O)[C@@H](O)[C@@H]9O)[C@H](O)[C@H]8O)[C@H](O)[C@H]7O)OC7O[C@H](COC8O[C@H](COC9O[C@H](COC%10O[C@H](COC%11O[C@H](COC%12O[C@H](COC%13O[C@H](COC%14O[C@H](COC%15O[C@H](COC%16O[C@H](CO)[C@@H](O)[C@@H]%16O)[C@@H](O)[C@@H]%15O)[C@@H](O)[C@@H]%14O)[C@@H](O)[C@@H]%13O)[C@@H](O)[C@@H]%12O)[C@@H](OC%12O[C@H](CO)[C@@H](O)[C@@H]%12O)[C@@H]%11O)[C@@H](O)[C@@H]%10O)[C@@H](O)[C@@H]9O)[C@@H](O)[C@@H]8O)[C@@H](O)[C@@H]7O)[C@H](O)[C@H]6O)[C@H](O)[C@H]5O)[C@H](O)[C@H]4O)[C@H](O)[C@H]3O)[C@@H](O)[C@H]2O)[C@H](O)[C@H]1NC(C)=O; InChIKey ZOEMXARPESUHHV-YZYFTJMBSA-K

Synonyms: (Araf)36(Galf)30-Rha-GlcNAc-P-P-C50; mycobacterial arabinogalactan containing alpha(1->3) arabinofuran linkages

MetaCyc CPD-12051

Consumed in:
- 3 Decaprenol phosphate + (Araf)64(Galf)30-Rha-GlcNAc-P-P-C50 => 3 decaprenylphosphoryl-beta-D-arabinofuranose + mycobacterial arabinogalactan containing linear arabinofuran (rxn21394, EC 2.4.2.47)
- 31 decaprenylphosphoryl-beta-D-arabinofuranose + (Araf)64(Galf)30-Rha-GlcNAc-P-P-C50 <=> 31 Decaprenol phosphate + mycobacterial arabinogalactan containing extended alpha(1->3) arabinofuran linkages (rxn21397)
- 12 decaprenylphosphoryl-beta-D-arabinofuranose + (Araf)64(Galf)30-Rha-GlcNAc-P-P-C50 => 12 H+ + 12 Decaprenol phosphate + mycobacterial arabinogalactan containing extended alpha(1->3) arabinofuran linkages (rxn57157)
- 6 H+ + 6 Decaprenol phosphate + (Araf)64(Galf)30-Rha-GlcNAc-P-P-C50 => 6 decaprenylphosphoryl-beta-D-arabinofuranose + mycobacterial arabinogalactan containing linear arabinofuran (rxn59074)